Regulator: PAX4 (paired box 4)
Species: Homo sapiens
Database: CollecTRI2
Regulator class: DNA-binding transcription factor
Content: signed links from curated resources and from text mining of abstracts (ExTRI2); counts in brackets are statements of an increase or a decrease

Activated targets (22):
- MYC (MYC proto-oncogene, bHLH transcription factor): ExTRI2 (3 up, 0 down); PMID 15596543
- NEUROG3 (neurogenin 3): ExTRI2 (2 up, 0 down); PMID 12525695, 17299998
- MNX1 (motor neuron and pancreas homeobox 1): ExTRI2; PMID 14729487
- REG3A (regenerating family member 3 alpha): NTNU Curated; PMID 18192873
- SST (somatostatin): ExTRI2, TFactS (3 up, 0 down); PMID 17461469, 22570716
- IFNG (interferon gamma): ExTRI2; PMID 11075995
- REG1B (regenerating family member 1 beta): ExTRI2; PMID 18192873
- SCGN (secretagogin, EF-hand calcium binding protein): ExTRI2; PMID 29910119
- MIXL1 (Mix paired-like homeobox): ExTRI2; PMID 17461469
- BCL2L1 (BCL2 like 1): ExTRI2, NTNU Curated (5 up, 0 down); PMID 17989064, 15596543
- BCL2 (BCL2 apoptosis regulator): ExTRI2 (2 up, 0 down); PMID 21521872
- FOXA2 (forkhead box A2): ExTRI2; PMID 17461469
- SLC2A2 (solute carrier family 2 member 2): ExTRI2; PMID 12525695
- MAFA (MAF bZIP transcription factor A): ExTRI2; PMID 16732298
- PDX1 (pancreatic and duodenal homeobox 1): ExTRI2 (3 up, 0 down); PMID 14729487, 17461469, 31572507
- NXNL1 (nucleoredoxin like 1): ExTRI2, NTNU Curated (2 up, 0 down); PMID 19843539
- CDK4 (cyclin dependent kinase 4): ExTRI2; PMID 21521872
- SOST (sclerostin): ExTRI2 (2 up, 0 down); PMID 26851122
- ISL1 (ISL LIM homeobox 1): ExTRI2, TRRUST (2 up, 0 down); PMID 15161765, 12525695, 16732298
- PAX6 (paired box 6): ExTRI2; PMID 30007277, 31115504, 16732298
- ID2 (inhibitor of DNA binding 2): ExTRI2; PMID 15596543
- GAST (gastrin): ExTRI2; PMID 23940571

Repressed targets (9):
- ARAP1 (ArfGAP with RhoGAP domain, ankyrin repeat and PH domain 1): ExTRI2, NTNU Curated (0 up, 2 down); PMID 24439111
- ARX (aristaless related homeobox): ExTRI2, GOA, NTNU Curated (0 up, 6 down); PMID 15930104, 23244389, 25483960, 26319183, 21880149
- GCG (glucagon): ExTRI2, TRRUST, GEREDB, NTNU Curated (1 up, 26 down); PMID 17426099, 10891400, 10567552, 11845228, 17263687, 21263211, 21824254, 25483960 and 8 more
- GHRL (ghrelin and obestatin prepropeptide): ExTRI2; PMID 18058910
- IAPP (islet amyloid polypeptide): ExTRI2 (1 up, 3 down); PMID 18058910, 12525695, 10601637
- IL1B (interleukin 1 beta): ExTRI2; PMID 21521872
- INS (insulin): ExTRI2, TRRUST, TFactS, GEREDB, NTNU Curated, DoRothEA_A (6 up, 15 down); PMID 17426099, 10601637, 10567552, 10891400, 17299998, 11263967, 21263211, 11034308 and 7 more
- MAFB (MAF bZIP transcription factor B): ExTRI2; PMID 16443760
- MIR144 (microRNA 144): ExTRI2; PMID 25151965

Targets with no sign in the literature, given a positive sign by the database's default rules (26):
- ACP3 (acid phosphatase 3): ExTRI2; PMID 21682879
- CDK15 (cyclin dependent kinase 15): ExTRI2; PMID 15870913
- COX17 (cytochrome c oxidase copper chaperone COX17): ExTRI2; PMID 28965931
- COX4I1 (cytochrome c oxidase subunit 4I1): ExTRI2; PMID 28965931
- COX6A1 (cytochrome c oxidase subunit 6A1): ExTRI2; PMID 28965931
- COX7B (cytochrome c oxidase subunit 7B): ExTRI2; PMID 28965931
- CREB1 (cAMP responsive element binding protein 1): ExTRI2; PMID 31115504
- FGF20 (fibroblast growth factor 20): ExTRI2; PMID 15944804
- FGF6 (fibroblast growth factor 6): ExTRI2; PMID 16012775
- FN1 (fibronectin 1): ExTRI2; PMID 31115504
- FZD7 (frizzled class receptor 7): ExTRI2; PMID 15870913
- FZD8 (frizzled class receptor 8): ExTRI2, NTNU Curated; PMID 15809770
- GDF15 (growth differentiation factor 15): ExTRI2; PMID 21682879
- GRB2 (growth factor receptor bound protein 2): ExTRI2; PMID 34409981
- HBB (hemoglobin subunit beta): ExTRI2; PMID 31115504
- INSM1 (INSM transcriptional repressor 1): ExTRI2; PMID 16511571
- LCN2 (lipocalin 2): ExTRI2; PMID 31115504
- MAOA (monoamine oxidase A): ExTRI2; PMID 31115504
- NOX4 (NADPH oxidase 4): ExTRI2; PMID 34409981
- PGC (progastricsin): ExTRI2; PMID 21682879
- RBP4 (retinol binding protein 4): ExTRI2; PMID 15505033
- RLN1 (relaxin 1): ExTRI2; PMID 21682879
- RLN2 (relaxin 2): ExTRI2; PMID 21682879
- SNCA (synuclein alpha): ExTRI2; PMID 28965931
- VANGL2 (VANGL planar cell polarity protein 2): ExTRI2; PMID 15809738
- VCP (valosin containing protein): ExTRI2; PMID 28096335
